Doxycycline
organism not stated, Comparative Toxicogenomics Database, MeSH D004318

Doxycycline results in increased expression of:
- ESR1, ESR2 (PMID 22989670)

Doxycycline results in decreased expression of:
- MYC (PMID 20133848)
